Organism: Bos taurus
Type: enzyme
EC: 2.7.12.1
General function: Involved in ATP binding
Specific function: Dual specificity kinase acting on both serine/threonine and tyrosine-containing substrates. Phosphorylates serine- and arginine-rich (SR) proteins of the spliceosomal complex. May be a constituent of a network of regulatory mechanisms that enable SR proteins to control RNA splicing and can cause redistribution of SR proteins from speckles to a diffuse nucleoplasmic distribution. Phosphorylates SRSF1 and SRSF3. Regulates the alternative splicing of tissue factor (F3) pre-mRNA in endothelial cells (By similarity).

Associated metabolites
ADP

Protein: Dual specificity protein kinase CLK3 (gene CLK3, UniProt Q3SX21, BMDBP01144)